Molecular mechanisms underlying PM2.5-induced defective airway epithelial host defense functions
The Impact of PM2.5 on the Host Defense of Respiratory System. Liyao Yang, et al. Front Cell Dev Biol. 2020;8:91. PMC7064735, F3

Molecular mechanisms underlying PM2.5-induced defective airway epithelial host defense functions. (A) Major host defense functions of normal and PM2.5-exposured airway epithelia. Normal airway epithelia are protected from pathogens mainly by mucociliary clearance, the barrier functions of the epithelium, and the secretion of a number of AMPs with antimicrobial activities. However, PM2.5 exposure disrupts these host defense functions, resulting in more pathogens in the airways. (B) Underlying molecular mechanisms: ① PM2.5 → EGFR ↑→ MUC5AC ↑→ Mucus ↑→ Mucociliary clearance ↓: PM2.5 up-regulates the expression of MUC5AC (one of the predominant mucins produced by the airway epithelium) by activating EGFR pathway, resulting in decreased mucociliary clearance. ② PM2.5 → IL-6 ↑→ AKT ↑→ NF-κB ↑→ ICAM-1 ↑→ Pathogen adhesion ↑: PM2.5 activates AKT/NF-κB pathway through IL-6 paracrine signaling, which then up-regulates the expression of ICAM-1 (an important glycoprotein on the cell surface) in the lung to increase the adhesion of pathogens to the airway epithelium. ③ PM2.5 → ROS ↑→ ERK-1/2 ↑→ Claudin-1 ↓→ TJs ↓→ Epithelial barrier ↓: PM2.5 down-regulates the expression of claudin-1 (a major structural protein of TJs) via generating ROS and activating ERK1/2 pathway, resulting in more pathogens to translocate across the disrupted epithelial barrier. ④ PM2.5 →β-defensin ↓→ AMPs ↓→ Antimicrobial activity ↓: PM2.5 inhibits the expression and secretion of β-defensin (one of the major AMPs in ASL), which allows more pathogens to survive and exacerbates respiratory infections.

Possible Homo sapiens genes, matched automatically to the figure's text: ASL, ICAM1, EGFR
